Reaction: NADP+ + Estradiol-17alpha <-> H+ + NADPH + Estrone (SABIO-RK)

Mus musculus: 3(or 17)alpha-hydroxysteroid dehydrogenase (EC 1.1.1.209), Akr1c21 (Q91WR5). Source: Characterization of two isoforms of mouse 3(17)alpha-hydroxysteroid dehydrogenases of the aldo-keto reductase family (PMID 15577209).
  NADP+ + Estradiol-17alpha => NADPH + Estrone + H+; tissue kidney; rate law Michaelis-Menten; recombinant; pH 7, 25 °C; kcat 0.02667 s^-1, Km(Estradiol-17alpha) 2.5e-06 M, kcat/Km(Estradiol-17alpha) 1e+04 M^-1 s^-1, concentration(NADP+) 0.00025 M
  NADP+ + Estradiol-17alpha => H+ + Estrone + NADPH; tissue kidney; rate law Michaelis-Menten; recombinant; pH 7, 25 °C; kcat 0.03333 s^-1, concentration(NADP+) 0.00025 M, Km(Estradiol-17alpha) 1.6e-06 M, kcat/Km(Estradiol-17alpha) 1.667e+04 M^-1 s^-1
  Estrone + H+ + NADPH => Estradiol-17alpha + NADP+; tissue kidney; rate law Michaelis-Menten; recombinant; pH 7, 25 °C; Km(Estrone) 8e-07 M, kcat 0.005 s^-1, concentration(NADPH) 0.0001 M, kcat/Km(Estrone) 6667 M^-1 s^-1
  H+ + Estrone + NADPH => NADP+ + Estradiol-17alpha; tissue kidney; rate law Michaelis-Menten; recombinant; pH 7, 25 °C; Km(Estrone) 8e-07 M, concentration(NADPH) 0.0001 M, kcat/Km(Estrone) 8333 M^-1 s^-1, kcat 0.006667 s^-1
Oryctolagus cuniculus: With NAD(+) or NADP(+) as acceptor (EC 1.1.1). Source: Properties of the multiple forms of the soluble 17alpha-hydroxy steroid dehydrogenase of rabbit liver (PMID 849262).
  Estradiol-17alpha + NADP+ => NADPH + Estrone + H+; tissue liver; rate law Michaelis-Menten; pH 9.5, 37 °C; Vmax 1.333e-07 mol s^-1 g^-1, concentration(NADP+) 0.00016 M, Km(Estradiol-17alpha) 8.8e-06 M, concentration(Estradiol-17alpha) 8e-07 to 8e-06 M
  NADP+ + Estradiol-17alpha => H+ + Estrone + NADPH; tissue liver; rate law Michaelis-Menten; pH 9.5, 37 °C; Km(Estradiol-17alpha) 2.7e-06 M, concentration(Estradiol-17alpha) 8e-07 to 8e-06 M, concentration(NADP+) 0.00016 M, Vmax 2.5e-07 mol s^-1 g^-1
  Estradiol-17alpha + NADP+ => Estrone + NADPH + H+; tissue liver; rate law Michaelis-Menten; pH 9.5, 37 °C; concentration(NADP+) 0.00016 M, Km(Estradiol-17alpha) 8.6e-06 M, concentration(Estradiol-17alpha) 8e-07 to 8e-06 M, Vmax 2.167e-07 mol s^-1 g^-1
  NADP+ + Estradiol-17alpha => NADPH + H+ + Estrone; tissue liver; rate law Michaelis-Menten; pH 9.5, 37 °C; concentration(Estradiol-17alpha) 8e-07 to 8e-06 M, concentration(NADP+) 0.00016 M, Km(Estradiol-17alpha) 2.4e-06 M, Vmax 1.5e-07 mol s^-1 g^-1
  Estradiol-17alpha + NADP+ => H+ + Estrone + NADPH; tissue liver; rate law Michaelis-Menten; pH 9.5, 37 °C; Km(Estradiol-17alpha) 3.1e-06 M, concentration(Estradiol-17alpha) 8e-07 to 8e-06 M, concentration(NADP+) 0.00016 M, Vmax 1.833e-07 mol s^-1 g^-1
  Estradiol-17alpha + NADP+ => NADPH + H+ + Estrone; tissue liver; rate law Michaelis-Menten; pH 9.5, 37 °C; Km(Estradiol-17alpha) 2.8e-06 M, concentration(Estradiol-17alpha) 8e-07 to 8e-06 M, Vmax 1.167e-07 mol s^-1 g^-1, concentration(NADP+) 0.00016 M